Nucellus and nucellar projection degradation

Organism: Oryza sativa
Source: Plant Reactome R-OSA-9623529

Parent pathway: Maternal tissue PCD